Causal activity model. Organism: Danio rerio.

1. activity of dlx5a [mutant phenotype: PMID 37759750]
   is causally upstream of or within cranial skeletal system development [mutant phenotype: PMID 37759750]
2. activity of dlx6a [mutant phenotype: PMID 37759750]
   is causally upstream of or within cranial skeletal system development [mutant phenotype: PMID 37759750]
3. activity of dlx5a [mutant phenotype: PMID 37759750]
   is causally upstream of or within non-canonical Wnt signaling pathway [mutant phenotype: PMID 37759750]
4. activity of dlx6a [mutant phenotype: PMID 37759750]
   is causally upstream of or within non-canonical Wnt signaling pathway [mutant phenotype: PMID 37759750]

Gene products: dlx5a, dlx6a

Model: Craniofacial development enabled by dlx5a Drer